# receptor
Organism: Homo sapiens
Source: EMBRACE, mainclass

Members (427):
A0A087WTB5, A0A0A0MR89, A0A0C4DG17, A0A2R8YEY8, A0A2R8YGI3, A0A6I8PL36, ABCA1, ACKR2, ACKR3, ACKR4, ACVR1, ACVR1B, ACVR1C, ACVR2A, ACVR2B, ACVRL1, ADCY1, ADCY7, ADCY8, ADCY9, ADIPOR1, ADIPOR2, ADORA1, ADORA2B, ADRA2A, ADRA2B, ADRB2, ALK, AMFR, AMHR2, APCDD1, APLNR, AQP1, ART1, ASGR1, ASGR2, ASIC3, ATP1A3, ATP6AP2, ATRN, AVPR1A, AVPR2, AXL, BAMBI, BCAM, BDKRB2, BMPR1A, BMPR1B, BMPR2, C3AR1
C3W5P5, C5AR1, C5AR2, C9J2B6, CACHD1, CALCR, CALCRL, CATSPER1, CAV1, CCKAR, CCKBR, CCR10, CCR4, CCR8, CCR9, CCRL2, CD109, CD151, CD180, CD247, CD36, CD3G, CD4, CD40, CD46, CD48, CD5, CD53, CD63, CD72, CD74, CD79A, CD81, CD82, CD9, CD93, CDH10, CDH2, CDON, CFTR, CHRM1, CHRM3, CHRNA4, CLDN4, CMKLR1, CMKLR2, CNR1, CNTFR, CNTN1, CNTNAP1
COL17A1, CRHR1, CRHR2, CRLF1, CSF1R, CSF3R, CSPG4, CX3CR1, CXCR3, CXCR6, DCBLD2, DCC, DCHS1, DDR1, DDR2, DPP4, DRD2, DRD4, EDA2R, EDAR, EDNRA, EDNRB, EGFR, ENG, EPHA1, EPHA2, EPHA4, EPHA7, EPHA8, EPHB1, EPHB2, EPHB3, EPHB4, EPOR, ERBB2, ERBB3, ERBB4, ESAM, F11R, F2R, F2RL2, F2RL3, F8WCM8, FAP, FAS, FCER1A, FGFR1, FGFRL1, FLT4, FPR1
FXYD6, FZD1, FZD10, FZD2, FZD3, FZD4, FZD5, FZD6, FZD7, FZD8, FZD9, GABBR2, GALR1, GALR2, GFRA1, GFRA2, GFRA4, GHSR, GIPR, GJB2, GLP2R, GP1BA, GP9, GPC1, GPC4, GPC5, GPIHBP1, GPR151, GPR162, GPR37, GPR37L1, GPR75, GRIN2C, GRIN2D, GRM1, GRM5, GUCY2C, H0Y8R2, H3BM21, HCRTR2, HFE, HHIP, HJV, HMMR, HTR2A, HTR2C, HTR6, IGF2R, IL10RA, IL12RB1
IL13RA1, IL15RA, IL17RA, IL17RB, IL17RC, IL18R1, IL18RAP, IL1R1, IL1R2, IL1RAP, IL1RL2, IL27RA, IL2RA, IL31RA, IL4R, IL6ST, IL7R, INSR, ITGA1, ITGA2, ITGA2B, ITGA3, ITGA5, ITGA6, ITGA8, ITGA9, ITGAE, ITGAL, ITGAV, ITGB1, ITGB3, ITGB7, ITGB8, JMJD6, KCNA3, KCND1, KCND2, KCNJ10, KCNJ15, KDR, KEL, KIT, KLB, KLRD1, KLRG1, KREMEN1, KREMEN2, LDLR, LEPR, LGR4
LGR5, LHCGR, LIFR, LINGO1, LPAR1, LPAR2, LPAR4, LRP11, LRP4, LRP5, LRP8, LRRC4, LRRC4C, LSR, LTBR, LY96, LYVE1, MAG, MAGED1, MAS1, MC4R, MCAM, MCHR1, MERTK, MPL, MRC2, NCSTN, NECTIN2, NEO1, NGFR, NMBR, NOTCH1, NOTCH3, NOTCH4, NPR1, NPR2, NPR3, NPY1R, NPY2R, NPY5R, NRCAM, NRP1, NRP2, NRSN1, NRXN1, NRXN2, NT5E, NTRK1, NTRK2, NTRK3
NTSR1, NTSR2, OCLN, OGFR, OLR1, OPRD1, OPRK1, OPRL1, OPRM1, ORAI2, OXTR, P2RX7, P2RY12, P2RY14, PDGFRA, PDGFRB, PECAM1, PGAP6, PHEX, PLA2R1, PLAUR, PLGRKT, PLSCR4, PLXNA1, PLXNA2, PLXNA3, PLXNA4, PLXNB1, PLXNB2, PLXNB3, PLXNC1, PLXND1, PROCR, PROKR2, PTCH1, PTCH2, PTGDR, PTGDR2, PTGIR, PTH1R, PTH2R, PTPRA, PTPRB, PTPRD, PTPRF, PTPRS, PTPRU, PTPRZ1, RAMP1, RAMP2
RET, RHBDL2, ROBO3, ROR1, ROR2, RTN4R, RTN4RL1, RXFP2, RXFP3, RXFP4, RYK, S1PR1, S1PR3, S1PR4, S1PR5, SCARB1, SCARF1, SDC1, SDC2, SDC3, SDC4, SELL, SLC17A7, SLC18A2, SLC37A1, SLC40A1, SLC45A3, SLC5A11, SMO, SORCS3, SORL1, SORT1, SSTR1, SSTR2, SSTR3, ST14, TACR1, TACR3, TBXA2R, TFRC, TGFBR1, TGFBR2, THBD, TIE1, TLR1, TLR4, TLR9, TMEM222, TMPRSS6, TNFRSF11A
TNFRSF11B, TNFRSF12A, TNFRSF13B, TNFRSF13C, TNFRSF14, TNFRSF17, TNFRSF18, TNFRSF19, TNFRSF1A, TNFRSF1B, TNFRSF21, TNFRSF8, TNFRSF9, TRAF2, TREM2, TRHR, TSHR, TSPAN1, TYRO3, TYROBP, UNC5B, UNC5C, VANGL1, VIPR1, VIPR2, VLDLR, ZNRF3